liarozole
organism not stated, Comparative Toxicogenomics Database, MeSH C061121

Liarozole results in decreased activity of protein:
- CYP19A1 (PMID 21838328)
